A compound

Properties
  Formula: C39H49NO16
  Exact mass: 787.3051
  Mol weight: 787.80

Pathways
  Biosynthesis of type II polyketide products (map01057)
  Biosynthesis of secondary metabolites (map01110)

Classification
  Lipids > PK  Polyketides > PK13 Aromatic polyketides > PK1305 Anthracyclinones
  Secondary metabolites in pathway maps [br08011.html] > Biosynthetic pathways and modules of secondary metabolites

This compound is Nogalamycin.
KEGG compound C18633

Comment
  Same as: D05198

Cross-references
  CAS: 1404-15-5
  PubChem: 124489307
  PDB-CCD: NGM[PDBj]
